A biosynthetic gene cluster
Organism: Streptomyces griseoflavus (NCBI taxon 35619)
Biosynthetic class: NRPS, Type I (thioesterases AEH41794.1 (Type I); release by macrolactonization)
Locus: HQ542230.1. Evidence linking the locus to the compound: Knock-out studies; Enzymatic assays
Annotation: completeness complete, quality questionable.

Genes, in cluster order
- AEH41781.1 (322 aa, - strand): HrmA. role: regulation (shown by other in vivo study)
- AEH41782.1 (197 aa, + strand): HrmB. role: regulation (shown by other in vivo study); domains LmbU
- AEH41802.1 (358 aa, + strand): HrmC. role: precursor biosynthesis
- AEH41801.1 (298 aa, + strand): HrmD. role: precursor biosynthesis (shown by knock-out)
- AEH41783.1 (326 aa, - strand): HrmE. role: precursor biosynthesis
- AEH41784.1 (184 aa, - strand): HrmF. role: precursor biosynthesis (shown by activity assay)
- AEH41785.1 (573 aa, - strand): HrmG. role: precursor biosynthesis
- AEH41786.1 (140 aa, + strand): HrmH. role: regulation (shown by knock-out)
- AEH41787.1 (349 aa, + strand): HrmI. role: precursor biosynthesis
- AEH41788.1 (227 aa, + strand): HrmJ. role: precursor biosynthesis
- AEH41789.1 (527 aa, + strand): HrmK. role: scaffold biosynthesis; domain order AMP-binding
- AEH41790.1 (91 aa, + strand): HrmL. role: scaffold biosynthesis; domain order PP-binding
- AEH41791.1 (388 aa, + strand): HrmM. role: precursor biosynthesis; domains Acyl-CoA_dh_M, Acyl-CoA_dh_1
- AEH41792.1 (389 aa, + strand): HrmN. role: precursor biosynthesis; domains Acyl-CoA_dh_N, Acyl-CoA_dh_M, Acyl-CoA_dh_1
- AEH41793.1 (5252 aa, + strand): HrmO. role: scaffold biosynthesis; domain order Condensation_Starter - AMP-binding - PCP - Condensation_LCL - AMP-binding - PCP - Epimerization - TIGR01720 - Condensation_DCL - AMP-binding - PCP - Condensation_LCL - AMP-binding - PCP - Epimerization - TIGR01720 - NRPS-COM_Cterm
- AEH41794.1 (3471 aa, + strand): HrmP. role: scaffold biosynthesis; domain order NRPS-COM_Nterm - Condensation_DCL - AMP-binding - PCP - Condensation_LCL - AMP-binding - PCP - Condensation_LCL - AMP-binding - PCP - Thioesterase
- ACE80255.1 (448 aa, + strand): HrmQ. role: precursor biosynthesis (shown by activity assay); domains Trp_halogenase
- AEH41800.1 (72 aa, + strand): HrmR. role: scaffold biosynthesis
- AEH41795.1 (329 aa, + strand): HrmS. role: precursor biosynthesis
- AEH41796.1 (301 aa, + strand): HrmT. role: precursor biosynthesis
- AEH41797.1 (349 aa, + strand): HrmU. role: transport
- AEH41798.1 (156 aa, + strand): HrmV. role: transport
- AEH41799.1 (563 aa, + strand): HrmW. role: transport

Assembly line
Module 1 on AEH41793.1 (NRPS type1): condensation (LCL) - adenylation selecting 3-(2-nitrocyclopropylalanine) [Activity assay]
Module 2 on AEH41793.1 (NRPS type1): condensation (LCL) - adenylation selecting threonine [Activity assay] - epimerase
Module 3 on AEH41793.1 (NRPS type1): condensation (LCL) - adenylation selecting R-beta-methylphenylalanine, phenylalanine, 2-fluorophenylalanine, 3-fluorophenylalanine [Structure-based inference; Homology; Feeding study]
Module 4 on AEH41793.1 (NRPS type1): condensation (LCL) - adenylation selecting 3-(2-nitrocyclopropylalanine) [Activity assay] - epimerase
Module 5 on AEH41794.1 (NRPS type1): condensation (LCL) - adenylation selecting R-beta-methylphenylalanine, phenylalanine, 2-fluorophenylalanine, 3-fluorophenylalanine, threonine, tryptophan, isoleucine, valine, alpha-methylphenylalanine [ATP-PPi exchange assay; Feeding study]
Module 6 on AEH41794.1 (NRPS type1): condensation (LCL) - adenylation selecting valine [Activity assay]
Module 7 on AEH41794.1 (NRPS type1): condensation (LCL) - adenylation selecting 4S-propenylproline [Activity assay]

References: PMID 21439483, PMID 23790494, doi:10.1039/C2SC21722H, doi:10.1002/anie.199000641

This cluster makes hormaomycin, hormaomycin A1, hormaomycin A2, hormaomycin A3 and 3 more (MIBiG BGC0000374).

Compounds
- hormaomycin: C55H69ClN10O14, 1128.4683 Da; SMILES CC[C@H](C)[C@@H](C(N1C[C@@H](/C=C\C)C[C@H]1C2=O)=O)NC([C@H]([C@@H](C3=CC=CC=C3)C)NC([C@H](NC([C@H]([C@H](C)C4=CC=CC=C4)NC([C@@H]([C@@H](C)O2)NC([C@H](C[C@H]5[C@H]([N+]([O-])=O)C5)NC(C6=CC=C(Cl)N6O)=O)=O)=O)=O)C[C@H]7[C@H]([N+]([O-])=O)C7)=O)=O; bioactivity: antimalarial (active in vitro), antibacterial, signalling
- hormaomycin A1: C55H70N10O14, 1094.5073 Da; SMILES CC[C@H](C)[C@@H](C(N1C[C@@H](/C=C\C)C[C@H]1C2=O)=O)NC([C@H]([C@@H](C3=CC=CC=C3)C)NC([C@H](NC([C@H]([C@H](C)C4=CC=CC=C4)NC([C@@H]([C@@H](C)O2)NC([C@H](C[C@H]5[C@H]([N+]([O-])=O)C5)NC(C6=CC=CN6O)=O)=O)=O)=O)C[C@H]7[C@H]([N+]([O-])=O)C7)=O)=O; bioactivity: antibacterial
- hormaomycin A2: C54H67ClN10O14, 1114.4527 Da; SMILES CC(C)[C@@H](C(N1C[C@@H](/C=C\C)C[C@H]1C2=O)=O)NC([C@H]([C@@H](C3=CC=CC=C3)C)NC([C@H](NC([C@H]([C@H](C)C4=CC=CC=C4)NC([C@@H]([C@@H](C)O2)NC([C@H](C[C@H]5[C@H]([N+]([O-])=O)C5)NC(C6=CC=C(Cl)N6O)=O)=O)=O)=O)C[C@H]7[C@H]([N+]([O-])=O)C7)=O)=O; bioactivity: antibacterial
- hormaomycin A3: CC[C@H](C)[C@@H](C(N1C[C@@H](/C=C\C)C[C@H]1C2=O)=O)NC([C@H]([C@@H](C3=CC=CC=C3)C)NC([C@H](NC([C@H]([C@H](C)C4=CC=CC=C4)NC([C@@H]([C@@H](C)O2)NC([C@H](C[C@H]5[C@H]([N+]([O-])=O)C5)NC(C6=CC=C(Cl)N6O)=O)=O)=O)=O)CC(C)C)=O)=O, 1108.4852 Da; bioactivity: antibacterial
- hormaomycin A4: C55H72ClN9O12, 1085.4989 Da; SMILES CC[C@H](C)[C@@H](C(N1C[C@@H](/C=C\C)C[C@H]1C2=O)=O)NC([C@H]([C@@H](C3=CC=CC=C3)C)NC([C@H](NC([C@H]([C@H](C)C4=CC=CC=C4)NC([C@@H]([C@@H](C)O2)NC([C@H](CC(C)C)NC(C5=CC=C(Cl)N5O)=O)=O)=O)=O)C[C@H]6[C@H]([N+]([O-])=O)C6)=O)=O; bioactivity: antibacterial
- hormaomycin A5: C55H75ClN8O10, 1042.5295 Da; SMILES CC[C@H](C)[C@@H](C(N1C[C@@H](/C=C\C)C[C@H]1C2=O)=O)NC([C@H]([C@@H](C3=CC=CC=C3)C)NC([C@H](NC([C@H]([C@H](C)C4=CC=CC=C4)NC([C@@H]([C@@H](C)O2)NC([C@H](CC(C)C)NC(C5=CC=C(Cl)N5O)=O)=O)=O)=O)CC(C)C)=O)=O; bioactivity: antibacterial
- hormaomycin A6: C59H75ClN10O16, 1214.5051 Da; SMILES CC[C@H](C)[C@@H](C(N1C[C@@H](/C=C\C)C[C@H]1C2=O)=O)NC([C@H]([C@@H](C3=CC=CC=C3)C)NC([C@H](NC([C@H]([C@H](C)C4=CC=CC=C4)NC([C@@H]([C@@H](C)O2)NC([C@H](C[C@H]5[C@H]([N+]([O-])=O)C5)NC(C6=CC=C(Cl)N6OCC(OCC)=O)=O)=O)=O)=O)C[C@H]7[C@H]([N+]([O-])=O)C7)=O)=O; bioactivity: antibacterial